TSSC4: innate immunity interactions
Curated in InnateDB. Organism: Homo sapiens.

- APP physically associates with TSSC4 (physical association). protein array, PMID 21832049